5-hydroxybenzimidazole ribotide phosphate (cpd32420) in ModelSEED biochemistry

formula C12H13N2O8P, charge -2, mass 344.217; SMILES O=P([O-])([O-])OC[C@H]1O[C@H](n2cnc3cc(O)ccc32)[C@H](O)[C@@H]1O; InChIKey GQAJLLSELVPXGK-KKOKHZNYSA-L

Synonyms: N1-(5'-phospho-alpha-D-ribosyl)-5-hydroxylbenzimidazole; [(2R,3S,4R,5S)-3,4-dihydroxy-5-(5-hydroxy-1,3-benzodiazol-1-yl)oxolan-2-yl]methyl phosphate

MetaCyc CPD-20830

Formed in:
- Nicotinate ribonucleotide + 1H-benzimidazol-5-ol <=> H+ + Niacin + 5-hydroxybenzimidazole ribotide phosphate (rxn43942)
Consumed in:
- H2O + 5-hydroxybenzimidazole ribotide phosphate => Phosphate + (2S,3R,4S,5R)-2-(5-hydroxy-1,3-benzodiazol-1-yl)-5-(hydroxymethyl)oxolane-3,4-diol (rxn43291)
- Adenosylcobinamide-GDP + 5-hydroxybenzimidazole ribotide phosphate <=> 3 H+ + GMP + Coalpha-[alpha-(5-hydroxybenzimidazolyl)]-Cobeta-adenosylcobamide 5'-phosphate (rxn46006)